Toward Colorectal Cancer Biomarkers: The Role of Genetic Variation, Wnt Pathway, and Long Noncoding RNAs
Toward Colorectal Cancer Biomarkers: The Role of Genetic Variation, Wnt Pathway, and Long Noncoding RNAs. Amany I. Abdel-Motaleb, et al. OMICS.  May 2021;25(5):302-312. PMC8110006, F4

Possible competition mechanism between WIF1 and CRNDE to inhibit or activate WNT2 and WNT3. With the upregulation of HOTAIR and its inability to silence WIF1, there may be a mutation in the WIF1 promoter that prevents the recognition of WIF1 by HOTAIR, which is observed in this dataset. That would subsequently cause an upregulation of WIF1, which would inhibit its targets, WNT2 and WNT3. WNT2 and WNT3 and its associated lncRNA CRNDE are upregulated. There may be a competition between WIF1, CRNDE, and SFRP4. CRNDE is known to positively regulate WNT2 and WNT3 and negatively regulate SFRP4. SFRP4 is known to inhibit WNT2 and WNT3. With the upregulation of HOTAIR, WIF1, WNT2, WNT3, CRNDE, and SFRP4, and the Wnt pathway, CRNDE may be competing with WIF1 to positively regulate WNT2 and WNT3 and the SNP in SFRP4 may be the reason that CRNDE is preventing the inhibition action of SFRP4 and subsequently the Wnt pathway. The x's indicates this gene contains an SNP found in IGV. WIF1—WIF1-S1 (rs7301320); SFRP4—SFRP4-M1 (rs1802073), SFRP4-3 (rs1052981), SFRP4-S1 (rs1132553), SFRP4-S2 (rs1132552). CRNDE, colorectal neoplasia differentially expressed; SFRP4, secreted frizzled-related protein 4.

Possible Homo sapiens genes, matched automatically to the figure's text: SFRP4, CRNDE, HOTAIR, WNT2, WNT3, WIF1
